peb (ZFIN:ZDB-GENE-070427-10)
GO-CAM causal activity model. Organism: Danio rerio.

Annotated activities:
- ZDB-GENE-070427-10 acts causally upstream of or within otolith morphogenesis [mutant phenotype: PMID 17574823]